Organism: Aspergillus kawachii (strain NBRC 4308) (White koji mold) (Aspergillus awamori var. kawachi)

Member: Alpha-L-arabinofuranosidase A, gene abfA, UniProt Q8NK90, EC 3.2.1.55
  Hydrolysis of terminal non-reducing alpha-L-arabinofuranoside residues in alpha-L-arabinosides.
  Location: Secreted
  Function: Alpha-L-arabinofuranosidase involved in the degradation of arabinoxylan, a major component of plant hemicellulose. Acts only on small linear 1,5-alpha-linked L-arabinofuranosyl oligosaccharides.
Member: Alpha-L-arabinofuranosidase B, gene abfB, UniProt Q8NK89, EC 3.2.1.55
  Hydrolysis of terminal non-reducing alpha-L-arabinofuranoside residues in alpha-L-arabinosides.
  Location: Secreted

Pathway: L-arabinan degradation (glycan metabolism) in Aspergillus kawachii (strain NBRC 4308) (White koji mold) (Aspergillus awamori var. kawachi).
